Pathway figure: Proposed mechanistic link between Por deletion and up-regulation of MHC II expression in enterocytes
Paper: Potential Biological Functions of Cytochrome P450 Reductase-dependent Enzymes in Small Intestine. Jaime D'Agostino, et al. J Biol Chem. 2012 May 18;287(21):17777-17788. PMC3366852, F5
Automatic matches of the figure's words to Homo sapiens gene names (unchecked): HMGCS1, HMGCR, MVK, PMVK, MVD, IDI1, STAT1, FDPS, SQLE, LSS, CIITA, CD74

Caption: Proposed mechanistic link between Por deletion and up-regulation of MHC II expression in enterocytes. Metabolic pathways are indicated by black arrows, whereas signaling pathways are represented by blue dashed arrows. Genes found to have increased expression, at either mRNA or protein level, and metabolites found to have increased levels in the IE-Cpr-null enterocytes are shown in red. The GTPase is expected to have increased activity, due to increased prenylation (as indicated by square brackets). The criteria for inclusion of genes in the cholesterol biosynthesis pathway were p < 0.05 and fold change > 25%. The metabolic step catalyzed by CYP51 is completely blocked (solid ×), whereas the step catalyzed by SQLE is partially inhibited (dashed ×), by the loss of POR, leading to accumulation of 24-dihydrolanosterol as well as the isoprenoids. Abbreviations and gene symbols not already listed in or mentioned elsewhere include the following: Hmgcs1, 3-hydroxy-3-methylglutaryl-coenzyme A synthase 1; Hmgcr, 3-hydroxy-3-methylglutaryl-coenzyme A reductase; Mvk, mevalonate kinase; FDPS, farnesyl diphosphate synthetase.
